SynGO synapse annotation of Adcy1
Organism: Mus musculus
Type: Gene Ontology causal activity model
Rationale: Wong et.al. studies the role of Calcium-dependent adenylyl cyclases in LTP at the CA3-CA1 synapse in the mouse hippocampus. It is shown that knockout of AC1 or AC8 alone does not affect LTP (Figure 3C). However, in the AC1/8 double knockout, the late phase of LTP could not be evoked. Thus, AC1 and AC8 are required for L-LTP. AC1 and AC8 are thought to induce LTP via the production of cAMP. Downstream targets of AC8 do not seem to be affected by AC1/8 double knockout, since forskolin, a synthetic cAMP analogue, induces potentiation to levels similar to wildtype (figure 4). cAMP will in turn activate PKA, which is also essential for LTP (Abel et.al.). Via a not completely understood mechanism, this ultimately leads to the insertion of additional AMPA receptors (Man et.al.). 24/11/2017 Pim - Since the involvement of PKA was not shown in this paper I did not propose the pathway annation "regulation of PKA signal transduction".. Experimental description: AC1 mutant mice were prepared as previously described (Wu et al. 1995). The AC8 knockout allele was generated by deletion of exon 1 and 2 kb of the 5'-flanking region (Muglia et al. 1999) and results in complete absence of AC8 mRNA (M. L. S. et al., unpublished data). Disruption of the AC8 gene was directly confirmed by assay of Ca2+-stimulated adenylyl cyclase activity in the hippocampus and cerebellum (Figure 1).

Annotated activities:
1. activity of Adcy1 [field potential recording, knockout: PMID 10482244]
   part of: modulation of chemical synaptic transmission (occurs in Schaffer collateral - CA1 synapse) [PMID 10482244]

2. activity of Adcy1 [field potential recording, knockout: PMID 10482244]
   part of: modulation of chemical synaptic transmission (occurs in glutamatergic synapse (part of hippocampal formation)) [PMID 10482244]

Gene products: Adcy1